IMP biosynthesis via de novo pathway in Xanthomonas citri pv. citri (strain 306)

Class: Purine metabolism

Sub-pathway: 5-amino-1-(5-phospho-D-ribosyl)imidazole-4-carboxamide from 5-amino-1-(5-phospho-D-ribosyl)imidazole-4-carboxylate
Step 1 of 2: Phosphoribosylaminoimidazole-succinocarboxamide synthase, gene purC (XAC0470), UniProt Q8PQ58, EC 6.3.2.6
  5-amino-1-(5-phospho-D-ribosyl)imidazole-4-carboxylate + L-aspartate + ATP = (2S)-2-[5-amino-1-(5-phospho-beta-D-ribosyl)imidazole-4-carboxamido]succinate + ADP + phosphate + 2 H(+) [RHEA:22628]
  Evidence for the pathway: by sequence model

Sub-pathway: 5-formamido-1-(5-phospho-D-ribosyl)imidazole-4-carboxamide from 5-amino-1-(5-phospho-D-ribosyl)imidazole-4-carboxamide (10-formyl THF route)
Step 1 of 1: Bifunctional purine biosynthesis protein PurH, gene purH (XAC0513), UniProt Q8PQ19, EC 2.1.2.3, 3.5.4.10
  (6R)-10-formyltetrahydrofolate + 5-amino-1-(5-phospho-beta-D-ribosyl)imidazole-4-carboxamide = 5-formamido-1-(5-phospho-D-ribosyl)imidazole-4-carboxamide + (6S)-5,6,7,8-tetrahydrofolate [RHEA:22192]
  IMP + H2O = 5-formamido-1-(5-phospho-D-ribosyl)imidazole-4-carboxamide [RHEA:18445]
  Evidence for the pathway: by sequence model

Sub-pathway: IMP from 5-formamido-1-(5-phospho-D-ribosyl)imidazole-4-carboxamide
Step 1 of 1: Bifunctional purine biosynthesis protein PurH, gene purH (XAC0513), UniProt Q8PQ19, EC 2.1.2.3, 3.5.4.10
  (6R)-10-formyltetrahydrofolate + 5-amino-1-(5-phospho-beta-D-ribosyl)imidazole-4-carboxamide = 5-formamido-1-(5-phospho-D-ribosyl)imidazole-4-carboxamide + (6S)-5,6,7,8-tetrahydrofolate [RHEA:22192]
  IMP + H2O = 5-formamido-1-(5-phospho-D-ribosyl)imidazole-4-carboxamide [RHEA:18445]
  Evidence for the pathway: by sequence model

Sub-pathway: N(1)-(5-phospho-D-ribosyl)glycinamide from 5-phospho-alpha-D-ribose 1-diphosphate
Step 2 of 2: Phosphoribosylamine--glycine ligase, gene purD (XAC0511), UniProt Q8PQ21, EC 6.3.4.13
  5-phospho-beta-D-ribosylamine + glycine + ATP = N(1)-(5-phospho-beta-D-ribosyl)glycinamide + ADP + phosphate + H(+) [RHEA:17453]
  Cofactors: Mg(2+), Mn(2+)
  Evidence for the pathway: by sequence model

Sub-pathway: N(2)-formyl-N(1)-(5-phospho-D-ribosyl)glycinamide from N(1)-(5-phospho-D-ribosyl)glycinamide (formate route)
Step 1 of 1: Formate-dependent phosphoribosylglycinamide formyltransferase, gene purT (XAC1237), UniProt Q8PN36, EC 6.3.1.21
  N(1)-(5-phospho-beta-D-ribosyl)glycinamide + formate + ATP => N(2)-formyl-N(1)-(5-phospho-beta-D-ribosyl)glycinamide + ADP + phosphate + H(+) [RHEA:24829]
  Evidence for the pathway: by sequence model

Sub-pathway: 5-amino-1-(5-phospho-D-ribosyl)imidazole from N(2)-formyl-N(1)-(5-phospho-D-ribosyl)glycinamide
Step 1 of 2: Phosphoribosylformylglycinamidine synthase, gene purL (XAC3549), UniProt Q8PGR7, EC 6.3.5.3
  N(2)-formyl-N(1)-(5-phospho-beta-D-ribosyl)glycinamide + L-glutamine + ATP + H2O = 2-formamido-N(1)-(5-O-phospho-beta-D-ribosyl)acetamidine + L-glutamate + ADP + phosphate + H(+) [RHEA:17129]
  Location: Cytoplasm
  Evidence for the pathway: by sequence model
Step 2 of 2: Phosphoribosylformylglycinamidine cyclo-ligase, gene purM (XAC2959), UniProt Q8PID9, EC 6.3.3.1
  2-formamido-N(1)-(5-O-phospho-beta-D-ribosyl)acetamidine + ATP = 5-amino-1-(5-phospho-beta-D-ribosyl)imidazole + ADP + phosphate + H(+) [RHEA:23032]
  Location: Cytoplasm
  Evidence for the pathway: by sequence model
